# Pyruvate kinase (gene PKM2, UniProt Q3ZC87, BMDBP00457)

Organism: Bos taurus
Type: enzyme
General function: Carbohydrate transport and metabolism

## Pathways
Carbohydrate degradation; Glycolysis (SMP0087222); Pyruvate from D-glyceraldehyde 3-phosphate: step 5/5

## Associated metabolites
Pyruvic acid; Phosphoenolpyruvic acid; Magnesium; Potassium; ADP